Automatic matches of the figure's words to Homo sapiens gene names (unchecked): BTK, BRAF, CTLA4

Caption: PI3K/Akt inactivation combined with immunomodulatory agents. Inhibition of PI3K or Akt decreases PD-L1 expression in cancer cells, contributing to the efficacy of anti-PD1 treatment. PI3K inhibitors in combination with different inhibitors (anti-CTLA4, BRAFi, BTKi, MEKi, Proteasome inhi) improves T cell killing activity against cancer cells (Created with BioRender.com: agreement number ZU22NUG38X).
Paper: PI3K/Akt Pathway: The Indestructible Role of a Vintage Target as a Support to the Most Recent Immunotherapeutic Approaches. Matteo Caforio, et al. Cancers (Basel). 2021 Aug;13(16):4040. PMC8392360, F2
Pathway figure: PI3K/Akt Pathway: The Indestructible Role of a Vintage Target as a Support to the Most Recent Immunotherapeutic Approaches
